fabp2 (ZFIN:ZDB-GENE-991019-5)
Organism: Danio rerio
Type: Gene Ontology causal activity model

Annotated activities:
- fabp2 acts causally upstream of or within response to lipid [direct assay: PMID 26658423]